MEF2D: innate immunity interactions
Curated in InnateDB. Organism: Homo sapiens.

EGR1 interacts with MEF2D (physical association; MEF2D dna). chromatin immunoprecipitation assay, lymphocyte, chronic myeloid leukemia cell line, PMID 20690147